Pathway figure: Insulin-like signaling pathway and cellular senescence
Paper: New insights into the role of cellular senescence and chronic wounds. Huiqing Yang, et al. Front Endocrinol (Lausanne). 2024;15(NA). PMC11570929, F5
Possible Homo sapiens genes, matched automatically to the figure's text: JAK1, STAT3, IRS2, IRS1, MTOR, TSC1, TSC2, RHEB

Caption: Insulin-like signaling pathway and cellular senescence. Insulin-like signaling, through Insulin-R and IGF-1R, influences aging by enhancing mTOR activity, inhibiting autophagy, and promoting low-grade inflammation linked to cellular senescence
